CLECL1P (Homo sapiens): relations recorded in Comparative Toxicogenomics Database
Gene-to-gene relations here were derived automatically, often by joining two papers through a shared chemical. They need not mean that one gene acts on the other.

CLECL1P is affected by CGP 52608 [PMID 28238834]; benzo[a]pyrene [PMID 22316170, 27901495]; bisphenol A [PMID 31601247]; methyl methanesulfonate [PMID 23649840]; nickel atom [PMID 24768652, 25583101]; valproic acid [PMID 29154799].
CLECL1P is in a complex with RORA.